Regulated operon: ycbR
Organism: Bacillus subtilis 168
Source: DBTBS 4.1

Genes
Genes Synonyms Direction Genome position Function COG ID
ycbR
+ 283003..283734

 

Operon evidence: Northern blotting (1.2 kb and 1.4 kb transcripts)
Reference: BSORF
Comments: ycbR is shown as a monocistronic transcript in BSORF, however the indicated transcript lengths are not consistent with the 729 bp length of ycbR.

Promoters

No Data

Terminator

Terminator sequence Absolute position Position from stop codon Free energy [kcal/mol] Downstream of
AAGAGCACTGAGTCATTCTGCGAAATGGCTCGGTGTTTTTGTTTTTTT
     >>>>>>>>>>>>      <<<<<<<<<<<<
283746..283775
12..41
-17.5
ycbR
